Ortholog: galanin receptor 1
KEGG ortholog K04230
Symbol: GALR1

Pathways:
* Neuroactive ligand-receptor interaction (map04080)

Functional classification:
* KEGG Orthology (KO) > Brite Hierarchies > Protein families: signaling and cellular processes > G protein-coupled receptors
* G protein-coupled receptors > Rhodopsin family > Peptide > Galanin

Genes in model organisms:
* Homo sapiens (human): GALR1
* Mus musculus (house mouse): Galr1
* Rattus norvegicus (rat): Galr1
* Danio rerio (zebrafish): galr1b, galr1a

Cross-references:
* GO: 0004966

References:
* Jacoby AS et al. Critical role for GALR1 galanin receptor in galanin regulation of neuroendocrine function and seizure activity. Brain Res Mol Brain Res 107:195-200 (2002) doi:10.1016/S0169-328X(02)00451-5
* Henson BS et al. Galanin receptor 1 has anti-proliferative effects in oral squamous cell carcinoma. J Biol Chem 280:22564-71 (2005) doi:10.1074/jbc.M414589200
